PGC-1A in the Mitochondrial NAD+ Pool in Metabolic Diseases
Role of PGC-1α in the Mitochondrial NAD+ Pool in Metabolic Diseases. Jin-Ho Koh, et al. Int J Mol Sci. 2021 May;22(9):4558. PMC8123861, F1

PGC-1α is involved in the pathway of NAD+ biosynthesis and consumption in the metabolic tissue such as muscle, liver, and adipose tissue. (A). NAD+ de novo synthesis from Trp. PGC-1α may promote QA synthesis via blocking ACMSD. PGC-1α1 may promote de novo synthesis via KAT activation. (B). NAD+ biosynthesis from NA in the Preiss–Handler pathway; QA from de novo synthesis also can be synthesized to NAD+ in the Preiss–Handler pathway. (C). PGC-1α may influence many enzymes in the salvage pathway. ACMS, α-amino-β-carboxymuconate-ε-semialdehyde; ACMSD, ACMS decarboxylase; NAMPT, nicotinamide phosphoribosyltransferases (three isoforms exist); NMNAT, NMN adenylyltransferase; PARP, poly (ADP-ribose) polymerase. Dashed lines indicate additional evidence is required to reveal the mechanisms.

Text mining of the figure suggests these Homo sapiens genes: ACMSD, NMNAT1, NMNAT3, NMNAT2, CD38, NAMPT
Text mining of the figure suggests these Mus musculus genes: Acmsd, Nmnat1, Nmnat3, Nmnat2, Cd38, Nampt
